4-tosylcyclonovobiocic acid
Homo sapiens, Comparative Toxicogenomics Database, MeSH C535075

4-tosylcyclonovobiocic acid results in increased expression of protein:
- HSP90B1, HSPA5 (PMID 19118525)

4-tosylcyclonovobiocic acid results in increased cleavage of protein:
- PTGES3 (PMID 19118525)

Interactions in context:
- 4-tosylcyclonovobiocic acid promotes the reaction [benzyloxycarbonylleucyl-leucyl-leucine aldehyde results in decreased degradation of PTGES3 protein] (PMID 19118525)
